# Thyroid Hormone Metabolism
Organism: Homo sapiens
SIGNOR pathway: SIGNOR-THM

Causal relations, from stimulus to outcome:
1. CGA (Glycoprotein hormones alpha chain) [extracellular] is a component of TSH (complex) [extracellular].
  Evidence (PMID 8196184; Homo sapiens, thyroid gland): TSH is a heterodimer composed of common alpha subunit and unique beta subunit encoded by genes located on different chromosomes. It is known that the expression of these subunit genes is regulated in different mechanism by several extracellular factors.
2. TSHB (Thyrotropin subunit beta) [extracellular] is a component of TSH (complex) [extracellular].
  Evidence (PMID 8196184; Homo sapiens, thyroid gland): TSH is a heterodimer composed of common alpha subunit and unique beta subunit encoded by genes located on different chromosomes. It is known that the expression of these subunit genes is regulated in different mechanism by several extracellular factors.
3. TGFB1 (Transforming growth factor beta-1 proprotein) [extracellular] up-regulates TGFBR1 [receptor] by binding.
  Evidence (PMID 26194464; Homo sapiens): TGF-b ligands bind to TGF-b type II receptor (TbRII), which transphosphorylates and activates TGF-b type I receptor (TbRI).
4. TGFB1 [extracellular] represses the expression of SLC5A5 [receptor] by transcriptional regulation (indirect).
  Evidence (PMID 14623893; Homo sapiens): The sodium/iodide symporter mediates the active transport of iodide in thyroid follicular cells. A number of agents regulate NIS expression; among these, TGF-β is a potent inhibitor of both iodide uptake and NIS gene expression
5. TNF (Tumor necrosis factor) [extracellular] represses the expression of DIO1 by transcriptional regulation (indirect).
  Evidence (PMID 9397972; Rattus norvegicus): From the results in Figs. 1-3, it is clear that several cytokines reduce the expression of 5'-DI mRNA and enzymatic activity in FRTL-5 cells. These include TNF-a, IL-lb and INF-y.
6. IFNG (Interferon gamma) [extracellular] represses the expression of DIO1 by transcriptional regulation (indirect).
  Evidence (PMID 9397972; Rattus norvegicus): From the results in Figs. 1-3, it is clear that several cytokines reduce the expression of 5'-DI mRNA and enzymatic activity in FRTL-5 cells. These include TNF-a, IL-lb and INF-y.
7. IL1B (Interleukin-1 beta) [extracellular] represses the expression of DIO1 by transcriptional regulation (indirect).
  Evidence (PMID 9397972; Rattus norvegicus): From the results in Figs. 1-3, it is clear that several cytokines reduce the expression of 5'-DI mRNA and enzymatic activity in FRTL-5 cells. These include TNF-a, IL-lb and INF-y.
8. TRH (Pro-thyrotropin-releasing hormone) [extracellular] up-regulates the activity of TRHR [receptor] by binding.
  Evidence (PMID 27515033; Homo sapiens, thyroid gland): When TRH reaches the pars distalis of the pituitary, it regulates cells that express TRH receptor-1 (TRH-R1), such as the thyrotrophs. These cell types are subject to a multifactorial regulation that determines the extent and specificity of their response to TRH.
9. TSH (complex: CGA, TSHB) [extracellular] up-regulates the activity of TSHR [receptor] by binding.
  Evidence (PMID 25905363; Homo sapiens, thyroid gland): The thyroid-stimulating hormone (TSH) receptor (TSHR) is a member of the glycoprotein hormone receptors (GPHRs), a sub-group of class A G protein-coupled receptors (GPCRs). TSHR and its ligand thyrotropin are of essential importance for growth and function of the thyroid gland.
10. SLC16A2 (Monocarboxylate transporter 8) [receptor] down-regulates the quantity of L-thyroxine (small molecule) by relocalization.
  Evidence (PMID 28153798; Homo sapiens): T4 and T3 are released from the thyroid cell through transporters present at the basolateral plasma membrane of thyrocytes (Fig. 1). The most important transporter known to be responsible for thyroid hormone transport is the SLC16A2 monocarboxylate transporter 8 (MCT8), which can promote both uptake and efflux of TH and is involved in the release of TH from the thyroid gland.
11. SLC16A2 [receptor] down-regulates the quantity of 3,3',5'-triiodothyronine (small molecule) by relocalization.
  Evidence (PMID 28153798; Homo sapiens): T4 and T3 are released from the thyroid cell through transporters present at the basolateral plasma membrane of thyrocytes (Fig. 1). The most important transporter known to be responsible for thyroid hormone transport is the SLC16A2 monocarboxylate transporter 8 (MCT8), which can promote both uptake and efflux of TH and is involved in the release of TH from the thyroid gland.
12. 6-propyl-2-thiouracil (small molecule) down-regulates the activity of DIO1 by chemical inhibition.
  Evidence (PMID 27347897; Homo sapiens, thyroid gland): The activity of D1 but not D2 or D3 is inhibited by 6n-propylthiouracil (PTU).
13. DIO3 (Thyroxine 5-deiodinase) up-regulates the quantity of 3,3',5'-triiodothyronine (small molecule) by chemical modification.
  Evidence (PMID 12746313; Homo sapiens): Human type III iodothyronine deiodinase (D3) catalyzes the conversion of T(4) to rT(3) and of T(3) to 3, 3'-diiodothyronine (T2) by inner-ring deiodination. Like types I and II iodothyronine deiodinases, D3 protein contains selenocysteine (SeC) in the highly conserved core catalytic center at amino acid position 144.
14. DIO3 up-regulates the quantity of iodide (small molecule) by chemical modification.
  Evidence (PMID 34674502; Homo sapiens): Three different deiodinases have been described: iodothyronine deiodinase 1 (DIO1), DIO2, and DIO3. Deiodination is the first step in the activation/inactivation process of THs and involves the removal of removes one iodine atom from the outer tyrosyl ring of T4 to produce T3.
15. UBE2G2 (Ubiquitin-conjugating enzyme E2 G2) destabilizes DIO2 by ubiquitination at Lys237 (VCIVQRQkIAYLGGK), Lys244 (KIAYLGGkGPFSYNL).
  Evidence (PMID 29892818; Homo sapiens, thyroid gland): ER residency places D2 physically close to an array of proteins that interact and modify the D2 molecule via ubiquitination and targeting to the proteasomal system, explaining its relatively short half-life. Both ubiquitin conjugases UBC6 and or UBC7 interact with D2 and support D2 ubiquitination. Two Lys residues in D2 are involved in this process, K237 and K244.
16. IYD (Iodotyrosine deiodinase 1) up-regulates the quantity of iodide (small molecule) by chemical modification.
  Evidence (PMID 28153798; Homo sapiens): MIT and DIT, which are deiodinated by iodotyrosine dehalogenase (DEHAL1) that seems to be present in the apical plasma membrane. MIT and DIT are liberated, and the deiodination of these molecules by DEHAL1 is important for providing a sustained source of intrathyroidal iodide.
17. IYD up-regulates the quantity of L-tyrosine zwitterion (small molecule) by chemical modification.
  Evidence (PMID 28153798; Homo sapiens): MIT and DIT, which are deiodinated by iodotyrosine dehalogenase (DEHAL1) that seems to be present in the apical plasma membrane. MIT and DIT are liberated, and the deiodination of these molecules by DEHAL1 is important for providing a sustained source of intrathyroidal iodide.
18. UBE2J1 (Ubiquitin-conjugating enzyme E2 J1) destabilizes DIO2 by ubiquitination at Lys237 (VCIVQRQkIAYLGGK), Lys244 (KIAYLGGkGPFSYNL).
  Evidence (PMID 29892818; Homo sapiens, thyroid gland): ER residency places D2 physically close to an array of proteins that interact and modify the D2 molecule via ubiquitination and targeting to the proteasomal system, explaining its relatively short half-life. Both ubiquitin conjugases UBC6 and or UBC7 interact with D2 and support D2 ubiquitination. Two Lys residues in D2 are involved in this process, K237 and K244.
19. WWTR1 (WW domain-containing transcription regulator protein 1) [nuclear factor] up-regulates NKX2-1 [nuclear factor] by binding.
  Evidence (PMID 16397409; Homo sapiens, muscle): Taz also binds to the transcription factor ttf-1 that is involved in formation and differentiation of the lungs and respiratory epithelia, and stimulates the production of pulmonary surfactant.
20. WWTR1 [nuclear factor] up-regulates PAX8 [nuclear factor] by binding.
  Evidence (PMID 19010321; Homo sapiens, lung): Taz is a coactivator for pax8 and ttf-1, two transcription factors involved in thyroid differentiation. / we show that this interaction leads to a significant enhancement of the transcriptional activity of pax8 and ttf-1 on the thyroglobulin promoter thus suggesting a role of taz in the control of genes involved in thyroid development and differentiation.
21. TSHR (Thyrotropin receptor) [receptor] up-regulates the activity of GNAS by binding.
  Evidence (PMID 25878058; Homo sapiens): The primary signal transduction pathway for TSH receptor is activation of adenylate cyclase via a Gαs G protein-coupled receptor.
22. TSHR [receptor] up-regulates the activity of GNAQ by binding.
  Evidence (PMID 32698392; Homo sapiens, thyroid gland): Activation of TSHR and the linked signaling cascades through binding of circulating TSH plays a pivotal role in controlling thyrocyte growth and in regulating thyroid hormone production/secretion. This is executed through switching on different subtypes of G proteins and signaling pathways. Among them, the Gαs- and Gαq-induced cascades are of the greatest importance, as they have been tightly linked to specific intracellular signal transductions downstream of TSHR in response to stimulations
23. TRHR (Thyrotropin-releasing hormone receptor) [receptor] up-regulates the activity of GNAQ by binding.
  Evidence (PMID 23248581; Homo sapiens, thyroid gland): TRH receptors are textbook calcium-mobilizing receptors: they are coupled to Gq and G11, which activate phospholipase Cβ (PLCβ).
24. TRHR [receptor] up-regulates the activity of GNA11 by binding.
  Evidence (PMID 27515033; Homo sapiens, thyroid gland): Binding of TRH to TRH-R1 receptor, which is coupled to Gq/11 protein, activates phospholipase C, mobilizes calcium and activates protein kinase C.
25. TGFBR1 (TGF-beta receptor type-1) [receptor] up-regulates the activity of SMAD3 by phosphorylation at Ser425 (SIRCSSVs).
  Evidence (PMID 19701891; Homo sapiens): The binding of TGF‐β1 to its receptor complex activates the intracellular kinase domain of TGF‐βRII, which leads to the phosphorylation and activation of Smad2, Smad3 and Smad4 as well as non‐Smad proteins (Smad‐independent pathway)
  Evidence (PMID 19458083; Mus musculus, Mv1Lu cell, C2C12 cell): A major event leading to Smad3 activation is the TGF-beta-induced, TbetaRI-mediated phosphorylation at two C-terminal serine residues, Ser-423 and Ser-425, which triggers dissociation of Smad3 from its receptors to form a complex with Smad4 and accumulate in the nucleus
26. SLC5A5 (Sodium/iodide cotransporter) [receptor] up-regulates the quantity of iodide (small molecule) by relocalization.
  Evidence (PMID 28192058; Rattus norvegicus): Active iodide (I-) transport in both the thyroid and some extrathyroidal tissues is mediated by the Na+/I- symporter (NIS). In the thyroid, NIS-mediated I- uptake plays a pivotal role in thyroid hormone (TH) biosynthesis.
27. iodide (small molecule) up-regulates the quantity of 3,5-diiodo-L-tyrosine (small molecule) as its precursor.
  Evidence (PMID 16098474; Homo sapiens): TPO plays a key role in thyroid hormone synthesis by catalyzing both the iodination of tyrosine residues to form monoiodotyrosine (MIT) and diiodotyrosine (DIT) residues. The first step in the process of thyroid hormone synthesis is the binding of iodine to tyrosine residues in Tg, which yields MIT and DIT residues.
  Evidence (PMID 23349248; Homo sapiens): After transport through the apical membrane, I− is covalently bound to the tyrosyl residues of Tg by thyroid peroxidase (TPO).
28. L-thyroxine (small molecule) up-regulates the quantity of iodide (small molecule) as its precursor.
  Evidence (PMID 8755651; Homo sapiens): Type II iodothyronine deiodinase (DII), which catalyzes deiodination of thyroxine (T4) exclusively on the outer ring (5'-position) to yield T3
  Evidence (PMID 12746313; Homo sapiens): Human type III iodothyronine deiodinase (D3) catalyzes the conversion of T(4) to rT(3) and of T(3) to 3, 3'-diiodothyronine (T2) by inner-ring deiodination. Like types I and II iodothyronine deiodinases, D3 protein contains selenocysteine (SeC) in the highly conserved core catalytic center at amino acid position 144.
29. L-thyroxine (small molecule) up-regulates the quantity of 3,3',5'-triiodothyronine (small molecule) as its precursor.
  Evidence (PMID 1400883; Homo sapiens): The type I 5' iodothyronine deiodinase (5' DI) catalyzes the deiodination of T4 to the biologically active hormone T3 and accounts for a significant fraction of its production.
  Evidence (PMID 8755651; Homo sapiens): Type II iodothyronine deiodinase (DII), which catalyzes deiodination of thyroxine (T4) exclusively on the outer ring (5'-position) to yield T3
  Evidence (PMID 12746313; Homo sapiens): Human type III iodothyronine deiodinase (D3) catalyzes the conversion of T(4) to rT(3) and of T(3) to 3, 3'-diiodothyronine (T2) by inner-ring deiodination. Like types I and II iodothyronine deiodinases, D3 protein contains selenocysteine (SeC) in the highly conserved core catalytic center at amino acid position 144.
30. L-thyroxine (small molecule) up-regulates Fatty_Acid_Biosynthesis (phenotype) (indirect).
  Evidence (PMID 24692351; Homo sapiens, liver): TH stimulates both lipolysis and lipogenesis, although the direct action is lipolysis with lipogenesis thought to be stimulated to restore fat stores. Fatty acids produced from TH-induced lipolysis are the substrate for the increase in thermogenesis.
31. L-thyroxine (small molecule) up-regulates Thermogenesis (phenotype) (indirect).
  Evidence (PMID 24692351; Homo sapiens): TH plays a significant role in energy expenditure through both central and peripheral actions. TH maintains basal metabolic rate, facilitates adaptive thermogenesis, modulates appetite and food intake, and regulates body weight.
32. L-thyroxine (small molecule) up-regulates Skeletal_muscle_differentiation (phenotype) (indirect).
  Evidence (PMID 24692351; Homo sapiens): Skeletal muscle has been recognized as a key TH target for contractile function, regeneration, and transport as well as for metabolism and glucose disposal (237, 238). TH stimulation favors transition to fast-twitch fibers and transition to a faster myosin heavy chain (MHC) form.
33. 3,3',5'-triiodothyronine (small molecule) up-regulates Thermogenesis (phenotype) (indirect).
  Evidence (PMID 24692351; Homo sapiens): TH plays a significant role in energy expenditure through both central and peripheral actions. TH maintains basal metabolic rate, facilitates adaptive thermogenesis, modulates appetite and food intake, and regulates body weight.
34. 3,3',5'-triiodothyronine (small molecule) up-regulates Fatty_Acid_Biosynthesis (phenotype) (indirect).
  Evidence (PMID 24692351; Homo sapiens, liver): TH stimulates both lipolysis and lipogenesis, although the direct action is lipolysis with lipogenesis thought to be stimulated to restore fat stores. Fatty acids produced from TH-induced lipolysis are the substrate for the increase in thermogenesis.
35. 3,3',5'-triiodothyronine (small molecule) up-regulates Skeletal_muscle_differentiation (phenotype) (indirect).
  Evidence (PMID 24692351; Homo sapiens): Skeletal muscle has been recognized as a key TH target for contractile function, regeneration, and transport as well as for metabolism and glucose disposal (237, 238). TH stimulation favors transition to fast-twitch fibers and transition to a faster myosin heavy chain (MHC) form.
36. 3,3',5'-triiodothyronine (small molecule) up-regulates the activity of THRB [receptor] by binding.
  Evidence (PMID 29407449; Homo sapiens, hypophysis): T3 binds its receptor (TR) in the nucleus. TRs are ligand-dependent transcription factors belonging to the type II group of NHRs. TRs are encoded by two genes, Thra and Thrb.
37. 3,3',5'-triiodothyronine (small molecule) up-regulates the activity of THR (protein family) by binding.
  Evidence (PMID 29407449; Homo sapiens): T3 binds its receptor (TR) in the nucleus. TRs are ligand-dependent transcription factors belonging to the type II group of NHRs. TRs are encoded by two genes, Thra and Thrb.
38. 3,3',5'-triiodothyronine (small molecule) up-regulates the activity of THRA [receptor] by binding.
  Evidence (PMID 29407449; Homo sapiens, hypophysis): T3 binds its receptor (TR) in the nucleus. TRs are ligand-dependent transcription factors belonging to the type II group of NHRs. TRs are encoded by two genes, Thra and Thrb.
39. L-tyrosine zwitterion (small molecule) up-regulates the quantity of 3-iodo-L-tyrosine (small molecule) as its precursor.
  Evidence (PMID 16098474; Homo sapiens): TPO plays a key role in thyroid hormone synthesis by catalyzing both the iodination of tyrosine residues to form monoiodotyrosine (MIT) and diiodotyrosine (DIT) residues. The first step in the process of thyroid hormone synthesis is the binding of iodine to tyrosine residues in Tg, which yields MIT and DIT residues.
40. DIO1 (Type I iodothyronine deiodinase) up-regulates the quantity of iodide (small molecule) by chemical modification.
  Evidence (PMID 34674502; Homo sapiens): Three different deiodinases have been described: iodothyronine deiodinase 1 (DIO1), DIO2, and DIO3. Deiodination is the first step in the activation/inactivation process of THs and involves the removal of removes one iodine atom from the outer tyrosyl ring of T4 to produce T3.
41. DIO1 up-regulates the quantity of 3,3',5'-triiodothyronine (small molecule) by chemical modification.
  Evidence (PMID 1400883; Homo sapiens): The type I 5' iodothyronine deiodinase (5' DI) catalyzes the deiodination of T4 to the biologically active hormone T3 and accounts for a significant fraction of its production.
42. DIO2 (Type II iodothyronine deiodinase) up-regulates the quantity of iodide (small molecule) by chemical modification.
  Evidence (PMID 34674502; Homo sapiens): Three different deiodinases have been described: iodothyronine deiodinase 1 (DIO1), DIO2, and DIO3. Deiodination is the first step in the activation/inactivation process of THs and involves the removal of removes one iodine atom from the outer tyrosyl ring of T4 to produce T3.
43. NKX2-1 (Homeobox protein Nkx-2.1) [nuclear factor] increases the expression of TPO by transcriptional regulation.
  Evidence (PMID 27347897; Homo sapiens, hypophysis): TSH regulates TPO expression through the cAMP pathway and acts with thyroid-specific transcription factors such as TTF-1, TTF-2 and Pax-8.
44. PAX8 (Paired box protein Pax-8) [nuclear factor] increases the expression of SLC5A5 [receptor] by transcriptional regulation.
  Evidence (PMID 14623893; Homo sapiens): Pax8 has an essential role in thyroid organogenesis and differentiation, being the main mediator of thyroid gene transcription, including the NIS gene.
45. PAX8 [nuclear factor] increases the expression of TPO by transcriptional regulation.
  Evidence (PMID 27347897; Homo sapiens, hypophysis): TSH regulates TPO expression through the cAMP pathway and acts with thyroid-specific transcription factors such as TTF-1, TTF-2 and Pax-8.
46. PAX8 [nuclear factor] increases the expression of TG by transcriptional regulation.
  Evidence (PMID 11786384; Homo sapiens): The transcription factor Pax8 plays an important role in the expression of the differentiated phenotype of thyroid follicular cells. It has recently been shown that Pax8 is necessary for thyroglobulin (Tg) gene expression.
47. 3,5-diiodo-L-tyrosine (small molecule) up-regulates the quantity of L-thyroxine (small molecule) as its precursor.
  Evidence (PMID 28153798; Homo sapiens): The synthesis of T3 and T4 is achieved through the transfer of an iodophenoxyl group from a MIT or DIT residue called a "donor" onto a DIT residue called an "acceptor". TPO seems to be primarily responsible for catalyzing the oxidations of iodotyrosines.
48. 3,5-diiodo-L-tyrosine (small molecule) up-regulates the quantity of L-tyrosine zwitterion (small molecule) as its precursor.
  Evidence (PMID 28153798; Homo sapiens): MIT and DIT, which are deiodinated by iodotyrosine dehalogenase (DEHAL1) that seems to be present in the apical plasma membrane. MIT and DIT are liberated, and the deiodination of these molecules by DEHAL1 is important for providing a sustained source of intrathyroidal iodide.
49. 3-iodo-L-tyrosine (small molecule) up-regulates the quantity of L-tyrosine zwitterion (small molecule) as its precursor.
  Evidence (PMID 28153798; Homo sapiens): MIT and DIT, which are deiodinated by iodotyrosine dehalogenase (DEHAL1) that seems to be present in the apical plasma membrane. MIT and DIT are liberated, and the deiodination of these molecules by DEHAL1 is important for providing a sustained source of intrathyroidal iodide.
50. 3-iodo-L-tyrosine (small molecule) up-regulates the quantity of 3,5-diiodo-L-tyrosine (small molecule) as its precursor.
  Evidence (PMID 28153798; Homo sapiens): The synthesis of T3 and T4 is achieved through the transfer of an iodophenoxyl group from a MIT or DIT residue called a "donor" onto a DIT residue called an "acceptor". TPO seems to be primarily responsible for catalyzing the oxidations of iodotyrosines.
51. TG (Thyroglobulin) up-regulates Colloid (phenotype) (indirect).
  Evidence (PMID 24251883; Homo sapiens): The thyroid gland is unique among endocrine glands in storing its principle hormonal product—the two very small thyroid hormones (TH)—as components of a 1000-fold larger precursor—thyroglobulin (Tg)—that is secreted and stored in the colloid, outside of the thyroid cell. Moreover, the thyroid cell is part of a layer of similar cells—the thyroid follicular epithelium—that completely encloses the secreted Tg and segregates it from the circulation.
52. TPO (Thyroid peroxidase) up-regulates the quantity of L-thyroxine (small molecule) by chemical modification.
  Evidence (PMID 28153798; Homo sapiens): The synthesis of T3 and T4 is achieved through the transfer of an iodophenoxyl group from a MIT or DIT residue called a "donor" onto a DIT residue called an "acceptor". TPO seems to be primarily responsible for catalyzing the oxidations of iodotyrosines.
53. TPO up-regulates the quantity of 3,3',5'-triiodothyronine (small molecule) by chemical modification.
  Evidence (PMID 28153798; Homo sapiens): The synthesis of T3 and T4 is achieved through the transfer of an iodophenoxyl group from a MIT or DIT residue called a "donor" onto a DIT residue called an "acceptor". TPO seems to be primarily responsible for catalyzing the oxidations of iodotyrosines.
54. TPO up-regulates the quantity of 3,5-diiodo-L-tyrosine (small molecule) by chemical modification.
  Evidence (PMID 16098474; Homo sapiens): TPO plays a key role in thyroid hormone synthesis by catalyzing both the iodination of tyrosine residues to form monoiodotyrosine (MIT) and diiodotyrosine (DIT) residues. The first step in the process of thyroid hormone synthesis is the binding of iodine to tyrosine residues in Tg, which yields MIT and DIT residues.
55. TPO up-regulates the activity of TG by catalytic activity.
  Evidence (PMID 23349248; Homo sapiens): After transport through the apical membrane, I− is covalently bound to the tyrosyl residues of Tg by thyroid peroxidase (TPO).
56. TPO up-regulates the quantity of 3-iodo-L-tyrosine (small molecule) by chemical modification.
  Evidence (PMID 16098474; Homo sapiens): TPO plays a key role in thyroid hormone synthesis by catalyzing both the iodination of tyrosine residues to form monoiodotyrosine (MIT) and diiodotyrosine (DIT) residues. The first step in the process of thyroid hormone synthesis is the binding of iodine to tyrosine residues in Tg, which yields MIT and DIT residues.
57. TPO up-regulates the quantity of L-alanine zwitterion (small molecule) by chemical modification.
  Evidence (PMID 28153798; Homo sapiens): The synthesis of T3 and T4 is achieved through the transfer of an iodophenoxyl group from a MIT or DIT residue called a "donor" onto a DIT residue called an "acceptor". TPO seems to be primarily responsible for catalyzing the oxidations of iodotyrosines.
58. GNA11 (Guanine nucleotide-binding protein subunit alpha-11) up-regulates the activity of PLCB1 by binding.
  Evidence (PMID 27515033; Homo sapiens): TRH-R1 receptor, which is coupled to Gq/11 protein, activates phospholipase C, mobilizes calcium and activates protein kinase C.
59. GNAQ (Guanine nucleotide-binding protein G(q) subunit alpha) up-regulates PLCB1 by binding.
  Evidence (PMID 8245028; Homo sapiens): The beta- but not the gamma- and delta-type isozymes of inositol phospholipid-specific phospholipase c (plc) are activated by g protein alpha q and beta gamma subunits.
60. GNAS (Guanine nucleotide-binding protein G(s) subunit alpha isoforms short) up-regulates PI3K (complex) by binding.
  Evidence (PMID 22179044; Homo sapiens, muscle, skeletal muscle, myotube): Notably, the fzd7 receptor complex was associated with g_?(s) and pi(3)k and these components were required for wnt7a to activate the akt/mtor growth pathway in myotubes. These data led us to hypothesize that g_?s Mediates the activation of pi3kinase following wnt7a binding to fzd7.
61. GNAS up-regulates the activity of ADCY1 by binding.
  Evidence (PMID 17652154; Homo sapiens): Because adenylyl cyclases are directly activated by G(s)alpha and the carboxyl termini of the various Galpha proteins determine their receptor coupling specificity, we proposed a set of chimeric G(s)alpha where the COOH-terminal five amino acids are replaced by those of other Galpha proteins and used these to dissect the potential Galpha linked to a given GPCR
62. SMAD3 (SMAD family member 3) down-regulates the activity of PAX8 [nuclear factor] by binding.
  Evidence (PMID 14623893; Homo sapiens): DNA Binding Activity of Pax8 to the NIS Promoter Is Reduced by Smad3. TGF-β decreases Pax8 DNA binding to the NIS promoter and also found a physical interaction between Pax8 and Smad3.
63. THR (protein family: THRA, THRB) down-regulates the activity of GATA2 [nuclear factor] by binding.
  Evidence (PMID 29407449; Homo sapiens, hypophysis): We found that the T3-bound TR inhibits this reporter construct driven by GATA2 alone, indicating that the target of T3-bound TR repression is GATA2.
64. ADCY1 (Adenylate cyclase type 1) up-regulates 3',5'-cyclic AMP (small molecule) by chemical modification.
  Evidence (PMID 17251915; Homo sapiens): Typically Gas stimulates adenylyl cyclase and increases levels of cyclic amp (camp), whereas galfai inhibits adenylyl cyclase and lowers camp levels, and members of the galfaq family bind to and activate phospholipase c (plc), which cleaves phosphatidylinositol bisphosphate (pip2) into diacylglycerol and inositol triphosphate (ip3). The gbeta subunits and ggamma subunits function as a dimer to activate many molecules, including phospholipases, ion channels and lipid kinases.
65. PLCB1 (1-phosphatidylinositol 4,5-bisphosphate phosphodiesterase beta-1) up-regulates the quantity of 1D-myo-inositol 1,4,5-trisphosphate (small molecule) by chemical modification.
  Evidence (PMID 23880553; in vitro): Phospholipase C (PLC) enzymes convert phosphatidylinositol-4,5-bisphosphate into the second messengers diacylglycerol and inositol-1,4,5-triphosphate.
66. PLCB1 up-regulates the quantity of 1,2-diacyl-sn-glycerol (small molecule) by chemical modification.
  Evidence (PMID 23880553; in vitro): Phospholipase C (PLC) enzymes convert phosphatidylinositol-4,5-bisphosphate into the second messengers diacylglycerol and inositol-1,4,5-triphosphate.
67. PI3K (complex: PIK3R1, PIK3CA) up-regulates the activity of AKT (protein family) by phosphorylation.
  Evidence (PMID 15526160; Homo sapiens): C-Kit promotes survival via PI3-kinase-dependent activation of Akt and phosphorylation of Bad, a pro-apoptotic molecule, at S136 in vivo.
68. GATA2 (Endothelial transcription factor GATA-2) [nuclear factor] increases the expression of TSHB [extracellular] by transcriptional regulation.
  Evidence (PMID 9305891; Homo sapiens, hypophysis): Pit-1, is necessary but not sufficient to allow basal transcription of the mTSHβ gene.The analysis of the mTSHβ gene described in this report provides evidence for the participation of a zinc finger factor, GATA-2, with a POU homeodomain partner, Pit-1, on a such a composite element.In summary, we have shown the requirement for at least two different classes of transcription factors to regulate mTSHβ gene expression. Both GATA-2 and Pit-1 can bind independently to the P1 region of the promoter, form a heteromeric complex with DNA, and functionally synergize to activate TSHβ promoter activity.
69. GATA2 [nuclear factor] increases the expression of TRH [extracellular] by transcriptional regulation.
  Evidence (PMID 33201916; Chlorocebus aethiops, CV-1 cell): The rat prepro-TRH gene is activated by GATA2.
70. 1D-myo-inositol 1,4,5-trisphosphate (small molecule) up-regulates PRKCA by chemical activation.
  Evidence (PMID 18593525; Homo sapiens): The hrh1 predominantly couples to g?q/11 proteins, leading to the activation of phospholipase c (plc) and subsequent release of the second messengers inositol trisphosphate (ip3) and diacylglycerol (dag) followed by the activation of pkc and the release of [ca2+]i.
71. 3',5'-cyclic AMP (small molecule) increases the expression of DIO2 (indirect).
  Evidence (PMID 29892818; Homo sapiens): Dio2 is a cAMP responsive gene. Thus, any signaling pathway or molecule that increases cAMP concentration will stimulate D2 activity.
72. 3',5'-cyclic AMP (small molecule) up-regulates the activity of PKA (protein family) by chemical activation.
  Evidence (PMID 26687711; Homo sapiens): Inactive PKA exists as a holoenzyme, comprised of two regulatory (R) subunits and two catalytic subunits . In the presence of cAMP, the holoenzyme becomes active by binding two cAMP molecules cooperatively to each R subunit, resulting in a conformational change in the R subunits, thus releasing the two C subunits to phosphorylate downstream targets
73. 1,2-diacyl-sn-glycerol (small molecule) up-regulates calcium(2+) (small molecule) (indirect).
  Evidence (PMID 18593525; Homo sapiens): Dag and ip3 initiate further signal transduction pathways through activation of protein kinase c (pkc) and intracellular calcium release.
74. AKT (protein family: AKT1, AKT2, AKT3) up-regulates the activity of mTORC1 (complex) by phosphorylation.
  Evidence (PMID 20138985; Homo sapiens, muscle, skeletal muscle, myotube): Pras40 is an insulin-regulated inhibitor of the mtorc1 protein kinase. Insulin stimulates akt/pkb-mediated phosphorylation of pras40, which prevents its inhibition of mtorc1 in cells and in vitro. Phosphorylation of pras40 on thr246 by pkb/akt facilitates efficient phosphorylation of ser183 by mtorc1.
75. AKT (protein family) down-regulates the activity of FOXO (protein family) [nuclear factor] by phosphorylation at Ser253 (APRRRAVsMDNSNKY).
  Evidence (PMID 19188143; Homo sapiens, breast cancer cell, prostate gland cancer cell, leukemia cell, glioblastoma cell): Akt-dependent phosphorylation of foxo3a (thr32, ser253, and ser315 for human foxo3) enhances foxo3a/14?3?3 Interaction and promotes foxo3a nuclear export to the cytoplasm, resulting in the repression of foxo3a transcriptional function
76. calcium(2+) (small molecule) up-regulates CALM1 by chemical activation.
  Evidence (PMID 10884684; Homo sapiens): Calmodulin is the best studied and prototypical example of the e-f-hand family of ca2+-sensing proteins. In the event of a transient rise in Ca2+, the Ca2+ ion is coordinated in each Ca2+-binding loop of Ca2+–CaM by seven, primarily carboxylate, ligands. The binding of Ca2+ leads to substantial alterations in the interhelical angles within the E–F hands in each domain and dramatically changes the two domains of CaM to produce more 'open' conformations
77. PRKCA (Protein kinase C alpha type) down-regulates CREBBP by phosphorylation.
  Evidence (PMID 20577053; Homo sapiens): The action of metformin was shown to be mediated through activation of apkc?/?, Which phosphorylates cbp at ser436, and disrupts the transcriptionally active creb-cbp-crtc2 complex,
78. mTORC1 (complex: MTOR, RPTOR, DEPTOR, AKT1S1, MLST8) up-regulates the activity of Skeletal_muscle_differentiation (phenotype) (indirect).
  Evidence (PMID 25047835; Mus musculus, satellite cell): Knockdown (KD) of either mTORC or its subunit Raptor delayed SC activation without influencing the differentiation program.
79. mTORC1 (complex) up-regulates Adipogenesis (phenotype) (indirect).
  Evidence (PMID 19593385; Mus musculus): Activation of mTORC1 causes a robust increase in the mRNA and protein expression of peroxisome proliferator-activated receptor gamma (PPARgamma), which is the master transcriptional regulator of adipocyte differentiation.
80. PKA (protein family: PRKACA, PRKACG, PRKACB) up-regulates the activity of CREB1 [nuclear factor] by phosphorylation at Ser119 (EILSRRPsYRKILND).
  Evidence (PMID 8386317; Homo sapiens): CREB is phosphorylated on Ser133 by PKA (protein kinase A), promoting the recruitment of the co-activator proteins CBP (CREB-binding protein) and p300; this has been proposed to increase the transcription of CREB-dependent genes.
81. FOXO (protein family: FOXO6, FOXO3, FOXO4, FOXO1) [nuclear factor] down-regulates Adipogenesis (phenotype) (indirect).
  Evidence (PMID 18423396; Homo sapiens): Akt1/pkbalpha was found to be the major regulator of phosphorylation and nuclear export offoxo1, whose presence in the nucleus strongly attenuates adipocyte differentiation.
82. CALM1 (Calmodulin-1) up-regulates CAMKK2 by binding.
  Evidence (PMID 9822657; Homo sapiens): The ca2+-calmodulin-dependent protein kinase (cam kinase) cascade includes three kinases: cam-kinase kinase (camkk);and the cam kinases camki and camkiv, which are phosphorylated and activated by camkk.
83. CREBBP (Histone lysine acetyltransferase CREBBP) up-regulates CREB1 [nuclear factor] by binding.
  Evidence (PMID 9829964; Homo sapiens): When overexpressed in serum-stimulated cells, akt/pkb potently induced ser-133 phosphorylation of creb and promoted recruitment of cbp.
84. CREBBP up-regulates the activity of POU1F1 [nuclear factor] by binding.
  Evidence (PMID 10931853; Homo sapiens, thyroid gland): We and others have recently shown that CBP can constitutively bind to Pit-1 and synergistically activate transcription of promoters containing Pit-1 DNA-binding sites.
85. CREBBP up-regulates the activity of LHX3 [nuclear factor] by binding.
  Evidence (PMID 10931853; Homo sapiens): Transcription of pituitary alpha-glycoprotein hormone subunit (alpha-GSU) and thyrotropin beta subunit (TSH-beta) genes is stimulated by thyrotropin-releasing hormone (TRH). P-Lim and CBP Act Synergistically in TRH Stimulation of the Human α-GSU Promoter.
86. CREBBP up-regulates the activity of IRF9 [nuclear factor] by acetylation at Lys81 (TGGPAVWkTRLRCAL).
  Evidence (PMID 17923090; Homo sapiens, HEK-293 cell): CBP was also the most effective one among the acetyltransferases tested for catalyzing IRF9 acetylation in 293T cells. [²] Figure 5 (F) K81 acetylation is required for IRF9 dimerization between the N-terminal 1-118 and the C-terminal 340-393 regions. In the left panel, Myc-DBD (1- 118) of IRF9 was cotransfected with 118-393, 118-339, or 1-393 (FL) of IRF9 in 293T cells. Anti-IRF9 (C-terminal region) precipitates were analyzed with anti-Myc or anti-IRF9. Anti-IRF9 precipitates, prepared from 293T cells cotransfected with the C-terminal fragment 118-393 of IRF9 and Myctagged DBD of different forms, were analyzed with anti-Myc or anti-IRF9 (right panel).
87. CREB1 (Cyclic AMP-responsive element-binding protein 1) [nuclear factor] increases the expression of SLC5A5 [receptor] by transcriptional regulation.
  Evidence (PMID 34751390; Homo sapiens, thyroid gland): CREB recognized and bound to the promoter of SLC5A5 to facilitate its transcription.
88. CAMKK2 (Calcium/calmodulin-dependent protein kinase kinase 2) up-regulates the activity of CAMK4 by phosphorylation at Thr200 (EHQVLMKtVCGTPGY).
  Evidence (PMID 7615569): Phosphorylation and activation of Ca(2+)-calmodulin-dependent protein kinase IV by Ca(2+)-calmodulin-dependent protein kinase Ia kinase. Phosphorylation of threonine 196 is essential for activation.
89. POU1F1 (Pituitary-specific positive transcription factor 1) [nuclear factor] increases the expression of TSHB [extracellular] by transcriptional regulation.
  Evidence (PMID 10931853; Homo sapiens, thyroid gland): CBP and Pit-1 acted synergistically in TRH stimulation of the TSH-β promoter. The human TSH-β promoter contains three well defined Pit-1 DNA-binding sites.
90. LHX3 (LIM/homeobox protein Lhx3) [nuclear factor] increases the expression of CGA [extracellular] by transcriptional regulation.
  Evidence (PMID 10931853; Homo sapiens, thyroid gland): Transcription of pituitary alpha-glycoprotein hormone subunit (alpha-GSU) and thyrotropin beta subunit (TSH-beta) genes is stimulated by thyrotropin-releasing hormone (TRH). P-Lim binds to CBP in TRH-dependent manner on this site and that these proteins synergistically activate the human α-GSU promoter during TRH stimulation.
91. CAMK4 (Calcium/calmodulin-dependent protein kinase type IV) up-regulates the activity of CREB1 [nuclear factor] by phosphorylation at Ser119 (EILSRRPsYRKILND).
  Evidence (PMID 12835716; Homo sapiens, leukemia cell): Pka, ca2+-calmodulin-dependent kinase iv (camkiv), msk, p70s6k and rsk phosphorylate creb. All these kinases target CREB on S133 to activate CREB.
92. CAMK4 up-regulates the activity of CREBBP by phosphorylation at Ser302 (PQLASKQsMVNSLPT).
  Evidence (PMID 11970865; neuron): Ser301 of CBP was identified as a major target of CaMKIV phosphorylation in vitro and in vivo. CaM kinase inhibitors attenuated phosphorylation at Ser301 and blocked CBP-dependent transcription. Additionally, mutation of Ser301 impaired NMDA- and CaMKIV-stimulated transcription. These findings demonstrate that activity-induced CaMKIV signaling contributes to CREB/CBP-dependent transcription by phosphorylating CBP at Ser301.

Genes: ADCY1, AKT1, AKT1S1, AKT2, AKT3, CALM1, CAMK4, CAMKK2, CGA, CREB1, CREBBP, DEPTOR, DIO1, DIO2, DIO3, FOXO1, FOXO3, FOXO4, FOXO6, GATA2, GNA11, GNAQ, GNAS, IFNG, IL1B, IRF9, IYD, LHX3, MLST8, MTOR, NKX2-1, PAX8, PIK3CA, PIK3R1, PLCB1, POU1F1, PRKACA, PRKACB, PRKACG, PRKCA, RPTOR, SLC16A2, SLC5A5, SMAD3, TG, TGFB1, TGFBR1, THRA, THRB, TNF, TPO, TRH, TRHR, TSHB, TSHR, UBE2G2, UBE2J1, WWTR1